A mathematical model

29. Ras_minus_act_minus_craf: MAPK_slash_craf_minus_1_star_ [geometry] + Ras_slash_GTP_minus_Ras [geometry] <=> MAPK_slash_Raf_star__minus_GTP_minus_Ras [geometry]
   rate = kf * MAPK_slash_craf_minus_1_star_ * Ras_slash_GTP_minus_Ras - kb * MAPK_slash_Raf_star__minus_GTP_minus_Ras
   with kf = 1.49999e-14 litre^2 10^-6 mole^-1 second^-1, kb = 7.5e-16 litre second^-1
   Assume the binding is fast and limited only by the amount of Ras* available. So kf=kb/[craf-1] If kb is 1/sec, then kf = 1/0.2 uM = 1/(0.2 * 6e5) = 8.3e-6 Later: Raise it by 10 X to 4e-5 From Hallberg et al JBC 269:6 3913-3916 1994, 3% of cellular Raf is complexed with Ras. So we raise kb 4x to 4 This step needed to memb-anchor and activate Raf: Leevers et al Nature 369 411-414 May 16, 2003 Changed Ras and Raf to synaptic levels, an increase of about 2x for each. To maintain the percentage of complexed Raf, reduced the kf by 2.4 fold to 10.
30. Ras_slash_bg_minus_act_minus_GEF: BetaGamma [geometry] + Ras_slash_inact_minus_GEF [geometry] <=> Ras_slash_GEF_minus_Gprot_minus_bg [geometry]
   rate = kf * BetaGamma * Ras_slash_inact_minus_GEF - kb * Ras_slash_GEF_minus_Gprot_minus_bg
   with kf = 9.00004e-15 litre^2 10^-6 mole^-1 second^-1, kb = 1.5e-15 litre second^-1
   SoS/GEF is present at 50 nM ie 3e4/cell. BetaGamma maxes out at 9e4. Assume we have 1/3 of the GEF active when the BetaGamma is 1.5e4. so 1e4 * kb = 2e4 * 1.5e4 * kf, so kf/kb = 3e-5. The rate of this equil should be reasonably fast, say 1/sec
31. Ras_slash_dephosph_minus_GEF: Ras_slash_GEF_star_ [geometry] <=> Ras_slash_inact_minus_GEF [geometry]
   rate = kf * Ras_slash_GEF_star_ - kb * Ras_slash_inact_minus_GEF
   with kf = 1.5e-15 litre second^-1, kb = 0 litre second^-1
32. Ras_slash_Ras_minus_intrinsic_minus_GTPase: Ras_slash_GTP_minus_Ras [geometry] <=> Ras_slash_GDP_minus_Ras [geometry]
   rate = kf * Ras_slash_GTP_minus_Ras - kb * Ras_slash_GDP_minus_Ras
   with kf = 1.5e-19 litre second^-1, kb = 0 litre second^-1
   This is extremely slow (1e-4), but it is significant as so little GAP actually gets complexed with it that the total GTP turnover rises only by 2-3 X (see Gibbs et al, JBC 265(33) 20437-20422) and Eccleston et al JBC 268(36) 27012-27019 kf = 1e-4
33. Ras_slash_dephosph_minus_GAP: Ras_slash_GAP_star_ [geometry] <=> Ras_slash_GAP [geometry]
   rate = kf * Ras_slash_GAP_star_ - kb * Ras_slash_GAP
   with kf = 1.5e-16 litre second^-1, kb = 0 litre second^-1
   Assume a reasonably good rate for dephosphorylating it, 1/sec
34. Ras_slash_CaM_minus_bind_minus_GEF: Ras_slash_inact_minus_GEF [geometry] + CaM_minus_Ca4 [geometry] <=> Ras_slash_CaM_minus_GEF [geometry]
   rate = kf * Ras_slash_inact_minus_GEF * CaM_minus_Ca4 - kb * Ras_slash_CaM_minus_GEF
   with kf = 2.99997e-13 litre^2 10^-6 mole^-1 second^-1, kb = 1.5e-15 litre second^-1
   We have no numbers for this. It is probably between the two extremes represented by the CaMKII phosph states, and I have used guesses based on this. kf=1e-4 kb=1 The reaction is based on Farnsworth et al Nature 376 524-527 1995
35. Ras_slash_dephosph_minus_inact_minus_GEF_star_: Ras_slash_inact_minus_GEF_star_ [geometry] <=> Ras_slash_inact_minus_GEF [geometry]
   rate = kf * Ras_slash_inact_minus_GEF_star_ - kb * Ras_slash_inact_minus_GEF
   with kf = 1.5e-15 litre second^-1, kb = 0 litre second^-1
36. EGFR_slash_act_EGFR: EGFR_slash_EGFR [geometry] + EGFR_slash_EGF [geometry] <=> EGFR_slash_L_dot_EGFR [geometry]
   rate = kf * EGFR_slash_EGFR * EGFR_slash_EGF - kb * EGFR_slash_L_dot_EGFR
   with kf = 6.30004e-15 litre^2 10^-6 mole^-1 second^-1, kb = 3.75e-16 litre second^-1
   Affinity of EGFR for EGF is complex: depends on [EGFR]. We\'ll assume fixed [EGFR] and use exptal affinity ~20 nM (see Sherrill and Kyte Biochem 1996 35 5705-5718, Berkers et al JBC 266:2 922-927 1991, Sorokin et al JBC 269:13 9752-9759 1994). Tau =~2 min (Davis et al JBC 263:11 5373-5379 1988) or Berkers Kass = 6.2e5/M/sec, Kdiss=3.5e-4/sec. Sherrill and Kyte have Hill Coeff=1.7
37. EGFR_slash_dephosph_Shc: EGFR_slash_SHC_star_ [geometry] <=> EGFR_slash_SHC [geometry]
   rate = kf * EGFR_slash_SHC_star_ - kb * EGFR_slash_SHC
   with kf = 2.50005e-18 litre second^-1, kb = 0 litre second^-1
   Time course of decline of phosph is 20 min. Part of this is the turnoff time of the EGFR itself. Lets assume a tau of 10 min for this dephosph. It may be wildly off.
38. EGFR_slash_Internalize: EGFR_slash_L_dot_EGFR [geometry] <=> EGFR_slash_Internal_L_dot_EGFR [geometry]
   rate = kf * EGFR_slash_L_dot_EGFR - kb * EGFR_slash_Internal_L_dot_EGFR
   with kf = 3e-18 litre second^-1, kb = 4.95e-19 litre second^-1
   See Helin and Beguinot JBC 266:13 1991 pg 8363-8368. In Fig 3 they have internalization tau about 10 min, equil at about 20% EGF available. So kf = 4x kb, and 1/(kf + kb) = 600 sec so kb = 1/3K = 3.3e-4, and kf = 1.33e-3. This doesn\'t take into account the unbound receptor, so we need to push the kf up a bit, to 0.002
39. Sos_slash_Shc_bind_Sos_dot_Grb2: Sos_slash_Sos_dot_Grb2 [geometry] + EGFR_slash_SHC_star_ [geometry] <=> Shc_star__dot_Sos_dot_Grb2 [geometry]
   rate = kf * Sos_slash_Sos_dot_Grb2 * EGFR_slash_SHC_star_ - kb * Shc_star__dot_Sos_dot_Grb2
   with kf = 7.49965e-16 litre^2 10^-6 mole^-1 second^-1, kb = 1.5e-16 litre second^-1
   Sasaoka et al JBC 269:51 pp 32621 1994, table on pg 32623 indicates that this pathway accounts for about 50% of the GEF activation. (88% - 39%). Error is large, about 20%. Fig 1 is most useful in constraining rates. Chook et al JBC 271:48 pp 30472, 1996 say that the Kd is 0.2 uM for Shc binding to EGFR. The Kd for Grb direct binding is 0.7, so we\'ll ignore it.
40. Sos_slash_Grb2_bind_Sos_star_: Sos_slash_Sos_star_ [geometry] + Sos_slash_Grb2 [geometry] <=> Sos_slash_Sos_star__dot_Grb2 [geometry]
   rate = kf * Sos_slash_Sos_star_ * Sos_slash_Grb2 - kb * Sos_slash_Sos_star__dot_Grb2
   with kf = 3.75003e-17 litre^2 10^-6 mole^-1 second^-1, kb = 2.52e-17 litre second^-1
   Same rates as Grb2_bind_Sos: Porfiri and McCormick JBC 271:10 pp 5871 1996 show that the binding is not affected by the phosph.
41. Sos_slash_dephosph_Sos: Sos_slash_Sos_star_ [geometry] <=> Sos_slash_Sos [geometry]
   rate = kf * Sos_slash_Sos_star_ - kb * Sos_slash_Sos
   with kf = 1.5e-18 litre second^-1, kb = 0 litre second^-1
   The only clue I have to these rates is from the time courses of the EGF activation, which is around 1 to 5 min. The dephosph would be expected to be of the same order, perhaps a bit longer. Lets use 0.002 which is about 8 min. Sep 17: The transient activation curve matches better with kf = 0.001
42. Sos_slash_Grb2_bind_Sos: Sos_slash_Grb2 [geometry] + Sos_slash_Sos [geometry] <=> Sos_slash_Sos_dot_Grb2 [geometry]
   rate = kf * Sos_slash_Grb2 * Sos_slash_Sos - kb * Sos_slash_Sos_dot_Grb2
   with kf = 3.75003e-17 litre^2 10^-6 mole^-1 second^-1, kb = 2.52e-17 litre second^-1
   As there are 2 SH3 domains, this reaction could be 2nd order. I have a Kd of 22 uM from peptide binding (Lemmon et al JBC 269:50 pg 31653). However, Chook et al JBC 271:48 pg30472 say it is 0.4uM with purified proteins, so we believe them. They say it is 1:1 binding.
43. PLC_g_slash_Ca_act_PLC_g: PLC_g_slash_PLC_g [geometry] + Ca [geometry] <=> PLC_g_slash_Ca_dot_PLC_g [geometry]
   rate = kf * PLC_g_slash_PLC_g * Ca - kb * PLC_g_slash_Ca_dot_PLC_g
   with kf = 2.7e-13 litre^2 10^-6 mole^-1 second^-1, kb = 1.5e-14 litre second^-1
   Nice curves from Homma et al JBC 263:14 6592-6598 1988 Fig 5c. The activity falls above 10 uM, but that is too high to reach physiologically anyway, so we will ignore the higher pts and match the lower ones only. Half-max at 1 uM. But Wahl et al JBC 267:15 10447-10456 1992 have half-max at 56 nM which is what I\'ll use.
44. PLC_g_slash_Ca_act_PLC_g_star_: Ca [geometry] + PLC_g_slash_PLC_G_star_ [geometry] <=> PLC_g_slash_Ca_dot_PLC_g_star_ [geometry]
   rate = kf * Ca * PLC_g_slash_PLC_G_star_ - kb * PLC_g_slash_Ca_dot_PLC_g_star_
   with kf = 1.79996e-14 litre^2 10^-6 mole^-1 second^-1, kb = 1.5e-14 litre second^-1
   Again, we refer to Homma et al and Wahl et al, for preference using Wahl. Half-Max of the phosph form is at 316 nM. Use kb of 10 as this is likely to be pretty fast. Did some curve comparisons, and instead of 316 nM giving a kf of 5.27e-5, we will use 8e-5 for kf. 16 Sep 97. As we are now phosphorylating the Ca-bound form, equils have shifted. kf should now be 2e-5 to match the curves.
45. PLC_g_slash_dephosph_PLC_g: PLC_g_slash_Ca_dot_PLC_g_star_ [geometry] <=> PLC_g_slash_Ca_dot_PLC_g [geometry]
   rate = kf * PLC_g_slash_Ca_dot_PLC_g_star_ - kb * PLC_g_slash_Ca_dot_PLC_g
   with kf = 7.5e-17 litre second^-1, kb = 0 litre second^-1
46. CaMKII_slash_CaMKII_minus_bind_minus_CaM: CaM_minus_Ca4 [geometry] + CaMKII_slash_CaMKII [geometry] <=> CaMKII_slash_CaMKII_minus_CaM [geometry]
   rate = kf * CaM_minus_Ca4 * CaMKII_slash_CaMKII - kb * CaMKII_slash_CaMKII_minus_CaM
   with kf = 7.49993e-14 litre^2 10^-6 mole^-1 second^-1, kb = 7.5e-15 litre second^-1
   This is tricky. There is some cooperativity here arising from interactions between the subunits of the CAMKII holoenzyme. However, the stoichiometry is 1. Kb/Kf = 6e4 #/cell. Rate is fast (see Hanson et al Neuron 12 943-956 1994) so lets say kb = 10. This gives kf = 1.6667e-4 H&S AnnRev Biochem 92 give tau for dissoc as 0.2 sec at low Ca, 0.4 at high. Low Ca = 100 nM = physiol.
47. CaMKII_slash_CaMK_minus_thr286_minus_bind_minus_CaM: CaMKII_slash_CaMKII_minus_thr286 [geometry] + CaM_minus_Ca4 [geometry] <=> CaMKII_slash_CaMKII_minus_thr286_star__minus_CaM [geometry]
   rate = kf * CaMKII_slash_CaMKII_minus_thr286 * CaM_minus_Ca4 - kb * CaMKII_slash_CaMKII_minus_thr286_star__minus_CaM
   with kf = 1.50026e-12 litre^2 10^-6 mole^-1 second^-1, kb = 1.5e-16 litre second^-1
   Affinity is up 1000X. Time to release is about 20 sec, so the kb is OK at 0.1 This makes Kf around 1.6666e-3
48. CaMKII_slash_basal_minus_activity: CaMKII_slash_CaMKII [geometry] <=> CaMKII_slash_CaMKII_minus_thr286 [geometry]
   rate = kf * CaMKII_slash_CaMKII - kb * CaMKII_slash_CaMKII_minus_thr286
   with kf = 4.5e-18 litre second^-1, kb = 0 litre second^-1
   This reaction represents one of the big unknowns in CaMK-II biochemistry: what maintains the basal level of phosphorylation on thr 286 ? See Hanson and Schulman Ann Rev Biochem 1992 61:559-601, specially pg 580, for review. I have not been able to find any compelling mechanism in the literature, but fortunately the level of basal activity is well documented.
49. CaM_slash_CaM_minus_TR2_minus_bind_minus_Ca: CaM_slash_CaM [geometry] + 2 Ca [geometry] <=> CaM_minus_TR2_minus_Ca2 [geometry]
   rate = kf * CaM_slash_CaM * Ca^2 - kb * CaM_minus_TR2_minus_Ca2
   with kf = 1.08e-13 litre^3 10^-6 mole^-2 second^-1, kb = 1.08e-13 litre second^-1
   Lets use the fast rate consts here. Since the rates are so different, I am not sure whether the order is relevant. These correspond to the TR2C fragment. We use the Martin et al rates here, plus the Drabicowski binding consts. All are scaled by 3X to cell temp. kf = 2e-10 kb = 72 Stemmer & Klee: K1=.9, K2=1.1. Assume 1.0uM for both. kb/kf=3.6e11. If kb=72, kf = 2e-10 (Exactly the same !)....
50. CaM_slash_CaM_minus_TR2_minus_Ca2_minus_bind_minus_Ca: CaM_minus_TR2_minus_Ca2 [geometry] + Ca [geometry] <=> CaM_minus_Ca3 [geometry]
   rate = kf * CaM_minus_TR2_minus_Ca2 * Ca - kb * CaM_minus_Ca3
   with kf = 5.4e-15 litre^2 10^-6 mole^-1 second^-1, kb = 1.5e-14 litre second^-1
   K3 = 21.5, K4 = 2.8. Assuming that the K4 step happens first, we get kb/kf = 2.8 uM = 1.68e6 so kf =6e-6 assuming kb = 10
51. CaM_slash_CaM_minus_Ca3_minus_bind_minus_Ca: CaM_minus_Ca3 [geometry] + Ca [geometry] <=> CaM_minus_Ca4 [geometry]
   rate = kf * CaM_minus_Ca3 * Ca - kb * CaM_minus_Ca4
   with kf = 6.97504e-16 litre^2 10^-6 mole^-1 second^-1, kb = 1.5e-14 litre second^-1
   Use K3 = 21.5 uM here from Stemmer and Klee table 3. kb/kf =21.5 * 6e5 so kf = 7.75e-7, kb = 10
52. CaM_slash_neurogranin_minus_bind_minus_CaM: CaM_slash_neurogranin [geometry] + CaM_slash_CaM [geometry] <=> CaM_slash_neurogranin_minus_CaM [geometry]
   rate = kf * CaM_slash_neurogranin * CaM_slash_CaM - kb * CaM_slash_neurogranin_minus_CaM
   with kf = 4.49996e-16 litre^2 10^-6 mole^-1 second^-1, kb = 1.5e-15 litre second^-1
   Surprisingly, no direct info on rates from neurogranin at this time. These rates are based on GAP-43 binding studies. As GAP-43 and neurogranin share near identity in the CaM/PKC binding regions, and also similarity in phosph and dephosph rates, I am borrowing GAP-43 kinetic info. See Alexander et al JBC 262:13 6108-6113 1987
53. CaM_slash_dephosph_minus_neurogranin: CaM_slash_neurogranin_star_ [geometry] <=> CaM_slash_neurogranin [geometry]
   rate = kf * CaM_slash_neurogranin_star_ - kb * CaM_slash_neurogranin
   with kf = 7.5e-18 litre second^-1, kb = 0 litre second^-1
   This is put in to keep the basal levels of neurogranin* experimentally reasonable. From various papers, specially Ramakers et al JBC 270:23 1995 13892-13898, it looks like the basal level of phosph is between 20 and 40%. I est around 25 % The kf of 0.005 gives around this level at basal PKC activity levels of 0.1 uM active PKC.
54. PP1_slash_Inact_minus_PP1: PP1_slash_I1_star_ [geometry] + PP1_minus_active [geometry] <=> PP1_slash_PP1_minus_I1_star_ [geometry]
   rate = kf * PP1_slash_I1_star_ * PP1_minus_active - kb * PP1_slash_PP1_minus_I1_star_
   with kf = 7.49966e-13 litre^2 10^-6 mole^-1 second^-1, kb = 1.5e-16 litre second^-1
   K inhib = 1nM from Cohen Ann Rev Bioch 1989, 4 nM from Foukes et al Assume 2 nM. kf /kb = 8.333e-4
55. PP1_slash_dissoc_minus_PP1_minus_I1: PP1_slash_PP1_minus_I1 [geometry] <=> PP1_minus_active [geometry] + PP1_slash_I1 [geometry]
   rate = kf * PP1_slash_PP1_minus_I1 - kb * PP1_minus_active * PP1_slash_I1
   with kf = 1.5e-15 litre second^-1, kb = 0 litre^2 10^-6 mole^-1 second^-1
   Let us assume that the equil in this case is very far over to the right. This is probably safe.
56. PP2B_slash_Ca_minus_bind_minus_CaNAB_minus_Ca2: 2 Ca [geometry] + PP2B_slash_CaNAB_minus_Ca2 [geometry] <=> CaNAB_minus_Ca4 [geometry]
   rate = kf * Ca^2 * PP2B_slash_CaNAB_minus_Ca2 - kb * CaNAB_minus_Ca4
   with kf = 5.39995e-15 litre^3 10^-6 mole^-2 second^-1, kb = 1.5e-15 litre second^-1
   This process is probably much more complicated and involves CaM. However, as I can\'t find detailed info I am bundling this into a single step. Based on Steemer and Klee pg 6863, the Kact is 0.5 uM. kf/kb = 1/(0.5 * 6e5)^2 = 1.11e-11
57. PP2B_slash_Ca_minus_bind_minus_CaNAB: PP2B_slash_CaNAB [geometry] + 2 Ca [geometry] <=> PP2B_slash_CaNAB_minus_Ca2 [geometry]
   rate = kf * PP2B_slash_CaNAB * Ca^2 - kb * PP2B_slash_CaNAB_minus_Ca2
   with kf = 1.50125e-11 litre^3 10^-6 mole^-2 second^-1, kb = 1.5e-15 litre second^-1
   going on the experience with CaM, we put the fast (high affinity) sites first. We only know (Stemmer and Klee) that the affinity is < 70 nM. Assuming 10 nM at first, we get kf = 2.78e-8, kb = 1. Try 20 nM. kf = 7e-9, kb = 1
58. PP2B_slash_CaM_minus_Ca2_minus_bind_minus_CaNAB: CaNAB_minus_Ca4 [geometry] + CaM_minus_TR2_minus_Ca2 [geometry] <=> PP2B_slash_CaMCa2_minus_CANAB [geometry]
   rate = kf * CaNAB_minus_Ca4 * CaM_minus_TR2_minus_Ca2 - kb * PP2B_slash_CaMCa2_minus_CANAB
   with kf = 3.60005e-16 litre^2 10^-6 mole^-1 second^-1, kb = 1.5e-15 litre second^-1
   Disabled. See notes for PP2B7.g
59. PP2B_slash_CaMCa3_minus_bind_minus_CaNAB: CaM_minus_Ca3 [geometry] + CaNAB_minus_Ca4 [geometry] <=> PP2B_slash_CaMCa3_minus_CaNAB [geometry]
   rate = kf * CaM_minus_Ca3 * CaNAB_minus_Ca4 - kb * PP2B_slash_CaMCa3_minus_CaNAB
   with kf = 3.35705e-15 litre^2 10^-6 mole^-1 second^-1, kb = 1.5e-15 litre second^-1
60. PP2B_slash_CaMCa4_minus_bind_minus_CaNAB: CaM_minus_Ca4 [geometry] + CaNAB_minus_Ca4 [geometry] <=> PP2B_slash_CaMCa4_minus_CaNAB [geometry]
   rate = kf * CaM_minus_Ca4 * CaNAB_minus_Ca4 - kb * PP2B_slash_CaMCa4_minus_CaNAB
   with kf = 9.00004e-13 litre^2 10^-6 mole^-1 second^-1, kb = 1.5e-15 litre second^-1
61. PKA_slash_cAMP_minus_bind_minus_site_minus_B1: PKA_slash_R2C2 [geometry] + cAMP [geometry] <=> PKA_slash_R2C2_minus_cAMP [geometry]
   rate = kf * PKA_slash_R2C2 * cAMP - kb * PKA_slash_R2C2_minus_cAMP
   with kf = 8.1e-14 litre^2 10^-6 mole^-1 second^-1, kb = 4.95e-14 litre second^-1
   Hasler et al FASEB J 6:2734-2741 1992 say Kd =1e-7M for type II, 5.6e-8 M for type I. Take mean which comes to 2e-13 #/cell Smith et al PNAS USA 78:3 1591-1595 1981 have better data. First kf/kb=2.1e7/M = 3.5e-5 (#/cell). Ogreid and Doskeland Febs Lett 129:2 287-292 1981 have figs suggesting time course of complete assoc is < 1 min.
62. PKA_slash_cAMP_minus_bind_minus_site_minus_B2: PKA_slash_R2C2_minus_cAMP [geometry] + cAMP [geometry] <=> PKA_slash_R2C2_minus_cAMP2 [geometry]
   rate = kf * PKA_slash_R2C2_minus_cAMP * cAMP - kb * PKA_slash_R2C2_minus_cAMP2
   with kf = 8.1e-14 litre^2 10^-6 mole^-1 second^-1, kb = 4.95e-14 litre second^-1
   For now let us set this to the same Km (1e-7M) as site B. This gives kf/kb = .7e-7M * 1e6 / (6e5^2) : 1/(6e5^2) = 2e-13:2.77e-12 Smith et al have better values. They say that this is cooperative, so the consts are now kf/kb =8.3e-4
63. PKA_slash_cAMP_minus_bind_minus_site_minus_A1: PKA_slash_R2C2_minus_cAMP2 [geometry] + cAMP [geometry] <=> PKA_slash_R2C2_minus_cAMP3 [geometry]
   rate = kf * PKA_slash_R2C2_minus_cAMP2 * cAMP - kb * PKA_slash_R2C2_minus_cAMP3
   with kf = 1.125e-13 litre^2 10^-6 mole^-1 second^-1, kb = 1.65e-13 litre second^-1
64. PKA_slash_cAMP_minus_bind_minus_site_minus_A2: cAMP [geometry] + PKA_slash_R2C2_minus_cAMP3 [geometry] <=> PKA_slash_R2C2_minus_cAMP4 [geometry]
   rate = kf * cAMP * PKA_slash_R2C2_minus_cAMP3 - kb * PKA_slash_R2C2_minus_cAMP4
   with kf = 1.125e-13 litre^2 10^-6 mole^-1 second^-1, kb = 4.875e-14 litre second^-1
65. PKA_slash_Release_minus_C1: PKA_slash_R2C2_minus_cAMP4 [geometry] <=> PKA_minus_active [geometry] + PKA_slash_R2C_minus_cAMP4 [geometry]
   rate = kf * PKA_slash_R2C2_minus_cAMP4 - kb * PKA_minus_active * PKA_slash_R2C_minus_cAMP4
   with kf = 9e-14 litre second^-1, kb = 2.7e-14 litre^2 10^-6 mole^-1 second^-1
   This has to be fast, as the activation of PKA by cAMP is also fast. kf was 10
66. PKA_slash_Release_minus_C2: PKA_slash_R2C_minus_cAMP4 [geometry] <=> PKA_minus_active [geometry] + PKA_slash_R2_minus_cAMP4 [geometry]
   rate = kf * PKA_slash_R2C_minus_cAMP4 - kb * PKA_minus_active * PKA_slash_R2_minus_cAMP4
   with kf = 9e-14 litre second^-1, kb = 2.7e-14 litre^2 10^-6 mole^-1 second^-1
67. PKA_slash_inhib_minus_PKA: PKA_minus_active [geometry] + PKA_slash_PKA_minus_inhibitor [geometry] <=> PKA_slash_inhibited_minus_PKA [geometry]
   rate = kf * PKA_minus_active * PKA_slash_PKA_minus_inhibitor - kb * PKA_slash_inhibited_minus_PKA
   with kf = 9.00005e-14 litre^2 10^-6 mole^-1 second^-1, kb = 1.5e-15 litre second^-1
   This has to be set to zero for matching the expts in vitro. In vivo we need to consider the inhibition though. kf = 1e-5 kb = 1
68. AC_slash_CaM_minus_bind_minus_AC1: CaM_minus_Ca4 [geometry] + AC_slash_AC1 [geometry] <=> AC_slash_AC1_minus_CaM [geometry]
   rate = kf * CaM_minus_Ca4 * AC_slash_AC1 - kb * AC_slash_AC1_minus_CaM
   with kf = 7.49993e-14 litre^2 10^-6 mole^-1 second^-1, kb = 1.5e-15 litre second^-1
   Half-max at 20 nM CaM (Tang et al JBC 266:13 8595-8603 1991 kb/kf = 20 nM = 12000 #/cell so kf = kb/12000 = kb * 8.333e-5
69. AC_slash_dephosph_minus_AC2: AC_slash_AC2_star_ [geometry] <=> AC_slash_AC2 [geometry]
   rate = kf * AC_slash_AC2_star_ - kb * AC_slash_AC2
   with kf = 1.5e-16 litre second^-1, kb = 0 litre second^-1
   Random rate.
70. AC_slash_Gs_minus_bind_minus_AC2: AC_slash_AC2 [geometry] + Gs_minus_alpha [geometry] <=> AC_slash_AC2_minus_Gs [geometry]
   rate = kf * AC_slash_AC2 * Gs_minus_alpha - kb * AC_slash_AC2_minus_Gs
   with kf = 7.49993e-13 litre^2 10^-6 mole^-1 second^-1, kb = 1.5e-15 litre second^-1
   Half-max at around 3nM = kb/kf from fig 5 in Feinstein et al PNAS USA 88 10173-10177 1991 kf = kb/1800 = 5.56e-4 kb Ofer\'s thesis data indicates it is more like 2 nM. kf = kb/1200 = 8.33e-4
71. AC_slash_Gs_minus_bind_minus_AC1: Gs_minus_alpha [geometry] + AC_slash_AC1 [geometry] <=> AC_slash_AC1_minus_Gs [geometry]
   rate = kf * Gs_minus_alpha * AC_slash_AC1 - kb * AC_slash_AC1_minus_Gs
   with kf = 1.89e-13 litre^2 10^-6 mole^-1 second^-1, kb = 1.5e-15 litre second^-1
   Half-max 8nM from Tang et al JBC266:13 8595-8603 kb/kf = 8 nM = 4800#/cell so kf = kb * 2.08e-4
72. AC_slash_Gs_minus_bind_minus_AC2_star_: Gs_minus_alpha [geometry] + AC_slash_AC2_star_ [geometry] <=> AC_slash_AC2_star__minus_Gs [geometry]
   rate = kf * Gs_minus_alpha * AC_slash_AC2_star_ - kb * AC_slash_AC2_star__minus_Gs
   with kf = 1.24992e-12 litre^2 10^-6 mole^-1 second^-1, kb = 1.5e-15 litre second^-1
   kb/kf = 1.2 nM so kf = kb/720 = 1.3888 * kb.
73. AC_slash_dephosph_minus_PDE: AC_slash_cAMP_minus_PDE_star_ [geometry] <=> AC_slash_cAMP_minus_PDE [geometry]
   rate = kf * AC_slash_cAMP_minus_PDE_star_ - kb * AC_slash_cAMP_minus_PDE
   with kf = 1.5e-16 litre second^-1, kb = 0 litre second^-1
   The rates for this are poorly constrained. In adipocytes (probably a different PDE) the dephosphorylation is complete within 15 min, but there are no intermediate time points so it could be much faster. Identity of phosphatase etc is still unknown.
74. AC_slash_CaM_bind_PDE1: AC_slash_PDE1 [geometry] + CaM_minus_Ca4 [geometry] <=> AC_slash_CaM_dot_PDE1 [geometry]
   rate = kf * AC_slash_PDE1 * CaM_minus_Ca4 - kb * AC_slash_CaM_dot_PDE1
   with kf = 1.08e-12 litre^2 10^-6 mole^-1 second^-1, kb = 7.5e-15 litre second^-1
   For olf epi PDE1, affinity is 7 nM. Assume same for brain. Reaction should be pretty fast. Assume kb = 5/sec. Then kf = 5 / (0.007 * 6e5) = 1.2e-3
75. Ras_minus_act_minus_unphosph_minus_raf: MAPK_slash_craf_minus_1 [geometry] + Ras_slash_GTP_minus_Ras [geometry] <=> MAPK_slash_Raf_minus_GTP_minus_Ras [geometry]
   rate = kf * MAPK_slash_craf_minus_1 * Ras_slash_GTP_minus_Ras - kb * MAPK_slash_Raf_minus_GTP_minus_Ras
   with kf = 0 litre^2 10^-6 mole^-1 second^-1, kb = 0 litre second^-1
   18 May 2003. This reaction is here to provide basal activity for MAPK as well as the potential for direct EGF stimulus without PKC activation. Based on model from FB/fb28c.g: the model used for MKP-1 turnover. The rates there were constrained by basal activity values.
76. Ca_stoch: Ca_input [geometry] <=> Ca [geometry]
   rate = kf * Ca_input - kb * Ca
   with kf = 1.5e-13 litre second^-1, kb = 1.5e-13 litre second^-1
77. PKM_slash_trigger_PKM: PKM_slash_Ca_detector [geometry] + 2 Ca [geometry] <=> PKM_slash_Ca_dot_detector_complex [geometry]
   rate = kf * PKM_slash_Ca_detector * Ca^2 - kb * PKM_slash_Ca_dot_detector_complex
   with kf = 1.50004e-16 litre^3 10^-6 mole^-2 second^-1, kb = 6e-16 litre second^-1
78. PKM_slash_PKM_degradation: PKC_slash_PKM_minus_zeta [geometry] <=> PKM_slash_degraded_PKM [geometry]
   rate = kf * PKC_slash_PKM_minus_zeta - kb * PKM_slash_degraded_PKM
   with kf = 7.5e-19 litre second^-1, kb = 0 litre second^-1
   Time-course of 2 hours.
79. PKM_slash_turn_off_activator: PKM_slash_PKM_synthesis [geometry] <=> PKM_slash_PKM_activator [geometry]
   rate = kf * PKM_slash_PKM_synthesis - kb * PKM_slash_PKM_activator
   with kf = 1.5e-18 litre second^-1, kb = 0 litre second^-1
80. PKC_minus_active_slash_PKC_minus_act_minus_raf_1: MAPK_slash_craf_minus_1 [geometry] + PKC_minus_active [geometry] <=> PKC_minus_active_slash_PKC_minus_act_minus_raf_slash_PKC_minus_act_minus_raf_cplx [geometry]
   rate = k1 * MAPK_slash_craf_minus_1 * PKC_minus_active - k2 * PKC_minus_active_slash_PKC_minus_act_minus_raf_slash_PKC_minus_act_minus_raf_cplx
   with k1 = 1.49999e-15 litre^2 10^-6 mole^-1 second^-1, k2 = 2.4e-14 litre second^-1
   Rate consts from Chen et al Biochem 32, 1032 (1993) k3 = k2 = 4 k1 = 9e-5 recalculated gives 1.666e-5, which is not very different. Looks like k3 is rate-limiting in this case: there is a huge amount of craf locked up in the enz complex. Let us assume a 10x higher Km, ie, lower affinity. k1 drops by 10x. Also changed k2 to 4x k3. Lowerd k1 to 1e-6 to balance 10X DAG sensitivity of PKC
81. PKC_minus_active_slash_PKC_minus_act_minus_raf_2: PKC_minus_active_slash_PKC_minus_act_minus_raf_slash_PKC_minus_act_minus_raf_cplx [geometry] => MAPK_slash_craf_minus_1_star_ [geometry] + PKC_minus_active [geometry]
   rate = k3 * PKC_minus_active_slash_PKC_minus_act_minus_raf_slash_PKC_minus_act_minus_raf_cplx
   with k3 = 6e-15 litre second^-1
82. PKC_minus_active_slash_PKC_minus_inact_minus_GAP_1: Ras_slash_GAP [geometry] + PKC_minus_active [geometry] <=> PKC_minus_active_slash_PKC_minus_inact_minus_GAP_slash_PKC_minus_inact_minus_GAP_cplx [geometry]
   rate = k1 * Ras_slash_GAP * PKC_minus_active - k2 * PKC_minus_active_slash_PKC_minus_inact_minus_GAP_slash_PKC_minus_inact_minus_GAP_cplx
   with k1 = 9.00004e-15 litre^2 10^-6 mole^-1 second^-1, k2 = 2.4e-14 litre second^-1
   Rate consts copied from PCK-act-raf This reaction inactivates GAP. The idea is from the Boguski and McCormick review.
83. PKC_minus_active_slash_PKC_minus_inact_minus_GAP_2: PKC_minus_active_slash_PKC_minus_inact_minus_GAP_slash_PKC_minus_inact_minus_GAP_cplx [geometry] => Ras_slash_GAP_star_ [geometry] + PKC_minus_active [geometry]
   rate = k3 * PKC_minus_active_slash_PKC_minus_inact_minus_GAP_slash_PKC_minus_inact_minus_GAP_cplx
   with k3 = 6e-15 litre second^-1
84. PKC_minus_active_slash_PKC_minus_act_minus_GEF_1: Ras_slash_inact_minus_GEF [geometry] + PKC_minus_active [geometry] <=> PKC_minus_active_slash_PKC_minus_act_minus_GEF_slash_PKC_minus_act_minus_GEF_cplx [geometry]
   rate = k1 * Ras_slash_inact_minus_GEF * PKC_minus_active - k2 * PKC_minus_active_slash_PKC_minus_act_minus_GEF_slash_PKC_minus_act_minus_GEF_cplx
   with k1 = 9.00004e-15 litre^2 10^-6 mole^-1 second^-1, k2 = 2.4e-14 litre second^-1
   Rate consts from PKC-act-raf. This reaction activates GEF. It can lead to at least 2X stim of ras, and a 2X stim of MAPK over and above that obtained via direct phosph of c-raf. Note that it is a push-pull reaction, and there is also a contribution through the phosphorylation and inactivation of GAPs. The original PKC-act-raf rate consts are too fast. We lower K1 by 10 X
85. PKC_minus_active_slash_PKC_minus_act_minus_GEF_2: PKC_minus_active_slash_PKC_minus_act_minus_GEF_slash_PKC_minus_act_minus_GEF_cplx [geometry] => Ras_slash_GEF_star_ [geometry] + PKC_minus_active [geometry]
   rate = k3 * PKC_minus_active_slash_PKC_minus_act_minus_GEF_slash_PKC_minus_act_minus_GEF_cplx
   with k3 = 6e-15 litre second^-1
86. PKC_minus_active_slash_PKC_minus_phosph_minus_neurogranin_1: CaM_slash_neurogranin [geometry] + PKC_minus_active [geometry] <=> PKC_minus_active_slash_PKC_minus_phosph_minus_neurogranin_slash_PKC_minus_phosph_minus_neurogranin_cplx [geometry]
   rate = k1 * CaM_slash_neurogranin * PKC_minus_active - k2 * PKC_minus_active_slash_PKC_minus_phosph_minus_neurogranin_slash_PKC_minus_phosph_minus_neurogranin_cplx
   with k1 = 1.52995e-16 litre^2 10^-6 mole^-1 second^-1, k2 = 3.51e-15 litre second^-1
   Rates from Huang et al ABB 305:2 570-580 1993
87. PKC_minus_active_slash_PKC_minus_phosph_minus_neurogranin_2: PKC_minus_active_slash_PKC_minus_phosph_minus_neurogranin_slash_PKC_minus_phosph_minus_neurogranin_cplx [geometry] => CaM_slash_neurogranin_star_ [geometry] + PKC_minus_active [geometry]
   rate = k3 * PKC_minus_active_slash_PKC_minus_phosph_minus_neurogranin_slash_PKC_minus_phosph_minus_neurogranin_cplx
   with k3 = 8.7e-16 litre second^-1
88. PKC_minus_active_slash_PKC_minus_phosph_minus_ng_minus_CaM_1: CaM_slash_neurogranin_minus_CaM [geometry] + PKC_minus_active [geometry] <=> PKC_minus_active_slash_PKC_minus_phosph_minus_ng_minus_CaM_slash_PKC_minus_phosph_minus_ng_minus_CaM_cplx [geometry]
   rate = k1 * CaM_slash_neurogranin_minus_CaM * PKC_minus_active - k2 * PKC_minus_active_slash_PKC_minus_phosph_minus_ng_minus_CaM_slash_PKC_minus_phosph_minus_ng_minus_CaM_cplx
   with k1 = 9.18e-17 litre^2 10^-6 mole^-1 second^-1, k2 = 2.1e-15 litre second^-1
   Rates are 60% those of PKC-phosph-neurogranin. See Huang et al ABB 305:2 570-580 1993

This is Ajay_Bhalla_2004_PKM_Tuning (BioModels MODEL9089491423).

Publication: PMID 15548210 (part 2 of 4)